# alniditan
Type: synthetic organic

Targets:
5-HT1B receptor [HTR1B] (agonist, full agonist; pKi 8.8-9.0; human; PMID 8967979)
5-HT1D receptor [HTR1D] (agonist, full agonist; pKi 8.7-9.4; human; PMID 9605573, 8967979)